SBML model, repository sybila/biodivine-boolean-models: Stomatal Opening Model

Publication: PMID 27542373

Analyzing the long-term behaviors (attractors) of dynamic models of biological systems can provide valuable insight into biological phenotypes and their stability. In this paper we identify the allowed long-term behaviors of a multi-level, 70-node dynamic model of the stomatal opening process in plants. We start by reducing the model’s huge state space. We first reduce unregulated nodes and simple mediator nodes, then simplify the regulatory functions of selected nodes while keeping the model consistent with experimental observations. We perform attractor analysis on the resulting 32-node reduced model by two methods: 1. converting it into a Boolean model, then applying two attractor-finding algorithms; 2. theoretical analysis of the regulatory functions. We further demonstrate the robustness of signal propagation by showing that a large percentage of single-node knockouts does not affect the stomatal opening level. Combining both methods with analysis of perturbation scenarios, we conclude that all nodes except two in the reduced model have a single attractor; and only two nodes can admit oscillations. The multistability or oscillations of these four nodes do not affect the stomatal opening level in any situation. This conclusion applies to the original model as well in all the biologically meaningful cases. In addition, the stomatal opening level is resilient against single-node knockouts. Thus, we conclude that the complex structure of this signal transduction network provides multiple information propagation pathways while not allowing extensive multistability or oscillations, resulting in robust signal propagation. Our innovative combination of methods offers a promising way to analyze multi-level models.

Compartments: extracellular; cytosol

Species
- BL [extracellular]: symbol S_7; fixed. Blue light
- ABA [extracellular]: symbol S_15; fixed. Abscisic acid
- RL [extracellular]: symbol S_26; fixed. Red light
- CO2_high [extracellular]: symbol S_34; fixed. Air with high carbon dioxide concentration
- CO2 [extracellular]: symbol S_37; fixed. Air with ambient carbon dioxide concentration
- PK_3 [cytosol]: symbol S_1; initial 0; levels 0-1. a serine/threonine protein kinase that directly phosphorylates the plasma membrane H-ATPase o denote node levels in this model, similar to a multi-level model, the number represents the level of the node, in this case PK.
- Cac_high [cytosol]: symbol S_2; initial 0; levels 0-1. Higher levels of cytosolic Ca2+ concentration
- CaATPase [cytosol]: symbol S_3; initial 0; levels 0-1. Ca2+-ATPases and Ca2+/H+ antiporters responsible for Ca2+ efflux from the cytosol
- AnionCh_high [cytosol]: symbol S_4; initial 0; levels 0-1. Higher levels of anion efflux channels at the plasma membrane
- PLD_high [cytosol]: symbol S_5; initial 0; levels 0-1. Higher levels of phospholipase D
- HATPase_3 [cytosol]: symbol S_6; initial 0; levels 0-1. 14-3-3 protein bound H+-ATPase
- PLD [cytosol]: symbol S_8; initial 0; levels 0-1. Phospholipase D
- PP1cc_3 [cytosol]: symbol S_9; initial 0; levels 0-1. The catalytic subunit of type 1 phosphatase located in the cytosol To denote node levels in this model, similar to a multi-level model, the number represents the level of the node, in this case PP1cc.
- phot1_complex [cytosol]: symbol S_10; initial 0; levels 0-1. Protein: 14-3-3-like protein GF14 lambda 14-3-3 protein bound phototropin 1 Gene ID: P48349 Gene: GRF6 Protein: Phototropin-1 Gene: PHOT1 Gene ID: 823721
- phph_high [cytosol]: symbol S_11; initial 0; levels 0-1. Higher levels of light-dependent reactions of photosynthesis
- MCPS [cytosol]: symbol S_12; initial 0; levels 0-1. Mesophyll cell photosynthesis
- PLC [cytosol]: symbol S_13; initial 0; levels 0-1. Phospholipase C Gene: PLC1/ PLC2 UniProt ID: Q39032/ Q39033 Gene ID: 835981/ 819999
- SO_3 [cytosol]: symbol S_14; initial 0; levels 0-1. Stomatal opening
- HATPase_2 [cytosol]: symbol S_16; initial 0; levels 0-1. 14-3-3 protein bound H+-ATPase
- sucrose [cytosol]: symbol S_17; initial 0; levels 0-1. Disaccharide made of glucose and fructose, produced by plants
- CaR [cytosol]: symbol S_18; initial 0; levels 0-1. Ca2+ release from intracellular stores
- PLA2 [cytosol]: symbol S_19; initial 0; levels 0-1. Phospholipase A2β Gene: PLA2-β UniProt ID: Q8GZB4 Gene ID: ID: 816488
- Ci [cytosol]: symbol S_20; initial 0; levels 0-1. Intercellular CO2 concentration
- Ci_sup [cytosol]: symbol S_21; initial 0; levels 0-1. Intercellular CO2 concentration
- MCPS_high [cytosol]: symbol S_22; initial 0; levels 0-1. Higher levels of mesophyll cell photosynthesis
- Kc [cytosol]: symbol S_23; initial 0; levels 0-1. cytosolic K+ concentration
- FFA [cytosol]: symbol S_24; initial 0; levels 0-1. Free Fatty Acids
- PK_2 [cytosol]: symbol S_25; initial 0; levels 0-1. a serine/threonine protein kinase that directly phosphorylates the plasma membrane H-ATPase o denote node levels in this model, similar to a multi-level model, the number represents the level of the node, in this case PK.
- KEV [cytosol]: symbol S_27; initial 0; levels 0-1. K+ efflux from the vacuole to the cytosol
- phph [cytosol]: symbol S_28; initial 0; levels 0-1. Light-dependent reactions of photosynthesis
- SO_2 [cytosol]: symbol S_29; initial 0; levels 0-1. Stomatal opening
- SO_1 [cytosol]: symbol S_30; initial 0; levels 0-1. Stomatal opening
- Kout [cytosol]: symbol S_31; initial 0; levels 0-1. K+ outward channels at plasma membrane
- NO [cytosol]: symbol S_32; initial 0; levels 0-1. Nitric oxide
- HATPase_1 [cytosol]: symbol S_33; initial 0; levels 0-1. 14-3-3 protein bound H+-ATPase To denote node levels in this model, similar to a multi-level model, the number represents the level of the node, in this case HATPase.
- Kv [cytosol]: symbol S_35; initial 0; levels 0-1. vacuolar K+ concentration
- carbfix [cytosol]: symbol S_36; initial 0; levels 0-1. Light-independent reactions of photosynthesis
- PP1cc_1 [cytosol]: symbol S_38; initial 0; levels 0-1. The catalytic subunit of type 1 phosphatase located in the cytosol To denote node levels in this model, similar to a multi-level model, the number represents the level of the node, in this case PP1cc.
- Cac [cytosol]: symbol S_39; initial 0; levels 0-1. Cytosolic Ca2+ concentration
- PK_1 [cytosol]: symbol S_40; initial 0; levels 0-1. a serine/threonine protein kinase that directly phosphorylates the plasma membrane H-ATPase To denote node levels in this model, similar to a multi-level model, the number represents the level of the node, in this case PK.
- AnionCh [cytosol]: symbol S_41; initial 0; levels 0-1. Anion efflux channels at the plasma membrane
- carbfix_high [cytosol]: symbol S_42; initial 0; levels 0-1. Higher levels of light-independent reactions of photosynthesis
- PMV_pos  [cytosol]: symbol S_43; initial 0; levels 0-1. Positive Plasma Membrane Voltage
- PMV_neg [cytosol]: symbol S_44; initial 0; levels 0-1. Negative Plasma Membrane Voltage
- ABI1 [cytosol]: symbol S_45; initial 0; levels 0-1. 2C-type protein phosphatase Gene: ABI1 UniProtID: P49597 Gene ID: 828714
- CaIc [cytosol]: symbol S_46; initial 0; levels 0-1. Inward Ca2+ permeable channels
- Kin [cytosol]: symbol S_47; initial 0; levels 0-1. K+ inward channels at the plasma
- ROS [cytosol]: symbol S_48; initial 0; levels 0-1. Reactive oxygen species
- PP1cc_2 [cytosol]: symbol S_49; initial 0; levels 0-1. The catalytic subunit of type 1 phosphatase located in the cytosol To denote node levels in this model, similar to a multi-level model, the number represents the level of the node, in this case PP1cc.

Logical rules
- PK_3 [cytosol]: level 1 if S_38 = 1 and (S_49 = 1 and not (S_20 = 1) and not (S_9 = 1) and not (S_21 = 1) or S_21 = 1 and S_9 = 1 and not (S_20 = 1) and not (S_49 = 1) or S_20 = 1 and S_9 = 1 and not (S_49 = 1) and not (S_21 = 1)); otherwise 0
   inputs: Ci [cytosol] (dual effect), PP1cc_2 [cytosol] (dual effect), PP1cc_3 [cytosol] (dual effect), Ci_sup [cytosol] (dual effect), PP1cc_1 [cytosol] (activates)
   PP1cc_1 is a positive regulators of PK_1 when specific combinations of each PP1cc are met.
- Cac_high [cytosol]: level 1 if S_46 = 1 and S_15 = 1 and not (S_3 = 1) or S_18 = 1 and S_15 = 1 and not (S_3 = 1); otherwise 0
   inputs: CaR [cytosol] (activates), CaIc [cytosol] (activates), ABA [extracellular] (activates), CaATPase [cytosol] (inhibits)
   CalC and CaR activate Cac_high when ABA is active. CaATPase inhibits Cac_high and is dominant to CalC and CaR.
- CaATPase [cytosol]: level 1 if S_39 = 1; otherwise 0
   inputs: Cac [cytosol] (activates)
   Cac activates CaATPase.
- AnionCh_high [cytosol]: level 1 if S_15 = 1 and not (S_45 = 1) or S_2 = 1 and not (S_45 = 1) or S_20 = 1 and S_21 = 1; otherwise 0
   inputs: Ci [cytosol] (activates), Ci_sup [cytosol] (activates), ABI1 [cytosol] (inhibits), ABA [extracellular] (activates), Cac_high [cytosol] (activates)
   ABA and Cac_high activates AnionCh_high. Ci activates AnionCh_high when Ci_sup is active. ABI1 inhibits AnionCh_high and is dominant to ABA and Cac_high.
- PLD_high [cytosol]: level 1 if S_15 = 1 and S_32 = 1; otherwise 0
   inputs: ABA [extracellular] (activates), NO [cytosol] (activates)
   ABA activates PLD_high when NO is active.
- HATPase_3 [cytosol]: level 1 if S_19 = 1 and S_1 = 1 and S_40 = 1 and not (S_11 = 1 or S_2 = 1 or S_28 = 1 and not (S_11 = 1)) or S_24 = 1 and S_40 = 1 and S_28 = 1 and not (S_1 = 1) and not (S_25 = 1) and not (S_2 = 1 or S_28 = 1 and not (S_11 = 1)) or S_24 = 1 and S_1 = 1 and S_40 = 1 and S_28 = 1 and not (S_2 = 1 or S_28 = 1 and not (S_11 = 1)) or S_19 = 1 and S_25 = 1 and (not (S_1 = 1) or not (S_40 = 1)) and not (S_11 = 1 or S_2 = 1 or S_28 = 1 and not (S_11 = 1)) or S_19 = 1 and S_40 = 1 and S_28 = 1 and not (S_1 = 1) and not (S_24 = 1) and not (S_25 = 1) and not (S_2 = 1) or S_19 = 1 and S_1 = 1 and S_25 = 1 and not (S_2 = 1 or S_28 = 1 and not (S_11 = 1)) or S_19 = 1 and S_40 = 1 and S_28 = 1 and S_25 = 1 and not (S_1 = 1) and not (S_24 = 1) and not (S_11 = 1 or S_2 = 1) or S_24 = 1 and S_1 = 1 and S_25 = 1 and not (S_11 = 1 or S_2 = 1 or S_28 = 1 and not (S_11 = 1)) or S_19 = 1 and S_40 = 1 and S_28 = 1 and not (S_1 = 1) and not (S_25 = 1) and not (S_11 = 1 or S_2 = 1 or S_28 = 1 and not (S_11 = 1)) or S_24 = 1 and S_1 = 1 and S_11 = 1 and S_25 = 1 and not (S_19 = 1) and not (S_40 = 1) and not (S_2 = 1) or S_19 = 1 and S_11 = 1 and S_25 = 1 and not (S_1 = 1) and not (S_24 = 1) and not (S_40 = 1) and not (S_2 = 1) or S_24 = 1 and S_40 = 1 and S_28 = 1 and S_25 = 1 and not (S_1 = 1) and not (S_11 = 1 or S_2 = 1) or S_24 = 1 and S_1 = 1 and S_40 = 1 and not (S_2 = 1 or S_28 = 1 and not (S_11 = 1)) or S_19 = 1 and S_40 = 1 and S_28 = 1 and S_25 = 1 and not (S_11 = 1 or S_2 = 1 or S_28 = 1 and not (S_11 = 1)) or S_19 = 1 and S_1 = 1 and S_40 = 1 and not (S_24 = 1) and not (S_25 = 1) and not (S_2 = 1) or S_24 = 1 and S_25 = 1 and not (S_1 = 1) and not (S_11 = 1 or S_2 = 1 or S_28 = 1 and not (S_11 = 1)) or S_24 = 1 and S_11 = 1 and S_25 = 1 and not (S_1 = 1) and not (S_40 = 1) and not (S_2 = 1) or S_24 = 1 and S_40 = 1 and S_28 = 1 and not (S_25 = 1) and not (S_11 = 1) and not (S_2 = 1); otherwise 0
   inputs: PK_3 [cytosol] (dual effect), FFA [cytosol] (dual effect), PLA2 [cytosol] (dual effect), Cac_high [cytosol] (inhibits), PK_1 [cytosol] (dual effect), phph_high [cytosol] (dual effect), phph [cytosol] (dual effect), PK_2 [cytosol] (dual effect)
   FFA and PLA2 are positive regulators of HATPase_3. FFA and PLA2 activate HATPase_3 when certain conditions or PK_2, PK_3, PK_1, phph and phph_high are met. Cac_high inhibits HATPase_3 and is dominant to FFA and PLA2.
- PLD [cytosol]: level 1 if S_15 = 1 or S_32 = 1; otherwise 0
   inputs: ABA [extracellular] (activates), NO [cytosol] (activates)
   ABA activates PLD. NO activates PLD.
- PP1cc_3 [cytosol]: level 1 if S_7 = 1 and S_8 = 1 and not (S_5 = 1) or S_10 = 1 and S_8 = 1 and not (S_5 = 1) or S_5 = 1 and not (S_7 = 1) and not (S_10 = 1) or not (S_8 = 1 or S_7 = 1 or S_10 = 1 or S_5 = 1); otherwise 0
   inputs: PLD [cytosol] (activates), BL [extracellular] (dual effect), phot1_complex [cytosol] (dual effect), PLD_high [cytosol] (activates)
   PLD_high activates PP1cc_2 when BL and photo1_complex are inactive. BL and photo1_complex activates PP1cc_2 when PLD is active and PLD_high are inactive. In order to correctly simulate "OR NOT" relationships (ex, Ci AND Ci_sup OR NOT Cac_high) in Cell Collective, additional positive and negative relationships have been added. The original Boolean equation reads as follows: (not (phot1_complex or BL)and not (PLD and not PLD_high)) or ((phot1_complex or BL) and PLD and not PLD_high).
- phot1_complex [cytosol]: level 1 if S_7 = 1; otherwise 0
   inputs: BL [extracellular] (activates)
   BL activates phot1_complex.
- phph_high [cytosol]: level 1 if S_26 = 1 and S_7 = 1; otherwise 0
   inputs: BL [extracellular] (activates), RL [extracellular] (activates)
   Red light activates phph_high when BL is active.
- MCPS [cytosol]: level 1 if S_21 = 1 and (S_7 = 1 or S_26 = 1) or S_20 = 1 and (S_7 = 1 or S_26 = 1); otherwise 0
   inputs: Ci [cytosol] (activates), BL [extracellular] (activates), RL [extracellular] (activates), Ci_sup [cytosol] (activates)
   Ci and Ci_sup activate MCPS when either BL or RL is active.
- PLC [cytosol]: level 1 if S_15 = 1 and S_39 = 1 or S_7 = 1; otherwise 0
   inputs: BL [extracellular] (activates), Cac [cytosol] (activates), ABA [extracellular] (activates)
   ABA in conjunction with Cac activates PLC. BL activates PLC.
- SO_3 [cytosol]: level 1 if S_6 = 1 and S_35 = 1; otherwise 0
   inputs: HATPase_3 [cytosol] (activates), Kv [cytosol] (activates)
   HATPase_1 activates SO_1 when Kv is active.
- HATPase_2 [cytosol]: level 1 if S_24 = 1 and S_40 = 1 and not (S_1 = 1) and not (S_25 = 1) and not (S_28 = 1) and not (S_2 = 1) or S_19 = 1 and S_28 = 1 and S_25 = 1 and not (S_1 = 1) and not (S_24 = 1) and not (S_40 = 1) and not (S_2 = 1) or S_24 = 1 and S_1 = 1 and S_40 = 1 and S_28 = 1 and S_25 = 1 and not (S_2 = 1) or S_24 = 1 and S_28 = 1 and S_25 = 1 and not (S_1 = 1) and not (S_40 = 1) and not (S_2 = 1) or S_24 = 1 and S_1 = 1 and S_40 = 1 and S_28 = 1 and S_11 = 1 and S_25 = 1 and not (S_2 = 1) or S_19 = 1 and S_40 = 1 and not (S_1 = 1) and not (S_24 = 1) and not (S_25 = 1) and not (S_28 = 1) and not (S_2 = 1) or S_19 = 1 and S_40 = 1 and S_11 = 1 and S_25 = 1 and not (S_1 = 1) and not (S_24 = 1) and not (S_2 = 1) or S_19 = 1 and S_1 = 1 and S_40 = 1 and S_28 = 1 and S_25 = 1 and not (S_24 = 1) and not (S_2 = 1) or S_24 = 1 and S_40 = 1 and S_11 = 1 and S_25 = 1 and not (S_1 = 1) and not (S_2 = 1); otherwise 0
   inputs: PK_3 [cytosol] (dual effect), FFA [cytosol] (dual effect), PLA2 [cytosol] (activates), Cac_high [cytosol] (inhibits), PK_1 [cytosol] (dual effect), PK_2 [cytosol] (dual effect), phph [cytosol] (dual effect), phph_high [cytosol] (activates)
   FFA and PLA2 are positive regulators of HATPase_2. FFA and PLA2 activate HATPase_2 when certain conditions or PK_2, PK_3, PK_1, and phph are met. Cac_high inhibits HATPase_2 and is dominant to FFA and PLA2.
- sucrose [cytosol]: level 1 if S_8 = 1 and not (S_15 = 1); otherwise 0
   inputs: PLD [cytosol] (activates), ABA [extracellular] (inhibits)
   PLD activates sucrose. ABA inhibits sucrose and is dominant to PLD.
- CaR [cytosol]: level 1 if S_32 = 1 or S_13 = 1; otherwise 0
   inputs: PLC [cytosol] (activates), NO [cytosol] (activates)
   NO activates CaR. PLC activates CaR.
- PLA2 [cytosol]: level 1 if S_7 = 1 or S_26 = 1 or S_10 = 1; otherwise 0
   inputs: BL [extracellular] (activates), phot1_complex [cytosol] (activates), RL [extracellular] (activates)
   BL, RL, and phot1_complex are positive regulators of PLA2.
- Ci [cytosol]: level 1 if S_37 = 1 and (S_34 = 1 or not (S_34 = 1) and not (S_42 = 1) and not (S_22 = 1)); otherwise 0
   inputs: CO2_high [extracellular] (dual effect), carbfix_high [cytosol] (inhibits), CO2 [extracellular] (activates), MCPS_high [cytosol] (inhibits)
   CO2 activates Ci either when CO2_high is active or when carbfix_high, CO2_high, and MCPS_high is inactive.
- Ci_sup [cytosol]: level 1 if S_37 = 1 and (S_34 = 1 or S_42 = 1 or S_22 = 1); otherwise 0
   inputs: CO2_high [extracellular] (activates), carbfix_high [cytosol] (activates), CO2 [extracellular] (activates), MCPS_high [cytosol] (activates)
   CO2 activates Ci_sup when carbfix_high, CO2_high, or MCPS_high is active.
- MCPS_high [cytosol]: level 1 if S_20 = 1 and S_7 = 1 and S_26 = 1 or S_21 = 1 and S_7 = 1 and S_26 = 1; otherwise 0
   inputs: Ci [cytosol] (activates), BL [extracellular] (activates), RL [extracellular] (activates), Ci_sup [cytosol] (activates)
   Ci and Ci_sup activate MCPS_high when either BL or RL is active.
- Kc [cytosol]: level 1 if S_16 = 1 and (S_27 = 1 and S_35 = 1 or S_47 = 1) and not (S_31 = 1 or S_4 = 1 or S_41 = 1) or S_6 = 1 and (S_41 = 1 and S_47 = 1 and S_16 = 1 or S_27 = 1 and S_35 = 1 and S_41 = 1 and S_16 = 1) and not (S_31 = 1 or S_4 = 1) or S_6 = 1 and (S_47 = 1 or S_27 = 1 and S_35 = 1) and not (S_31 = 1 or S_4 = 1 or S_41 = 1) or S_33 = 1 and (S_47 = 1 or S_35 = 1 and S_27 = 1) and not (S_31 = 1); otherwise 0
   inputs: HATPase_3 [cytosol] (activates), KEV [cytosol] (activates), AnionCh_high [cytosol] (inhibits), Kv [cytosol] (activates), HATPase_1 [cytosol] (activates), AnionCh [cytosol] (dual effect), Kout [cytosol] (inhibits), Kin [cytosol] (activates), HATPase_2 [cytosol] (activates)
   HATPase_1, HATPase_2, and HATPase_3 activate Kc when Kin or Kv and KEV are active. HATPase also activates Kc when AnionCh, HATPase_2, and KEV are active or when AnionCh and HATPase_2 and Kin is active. Kout inhibits Kc and is dominant to HATPase_1, HATPase_2, and HATPase_3. AnionCh_high inhibits Kc and is dominant to HATPase_2 and HATPase_3. AnionCh can either inhibit or activate Kc depending on certain conditions.
- FFA [cytosol]: level 1 if S_19 = 1; otherwise 0
   inputs: PLA2 [cytosol] (activates)
   PLA2 activates FFA.
- PK_2 [cytosol]: level 1 if S_21 = 1 and (S_38 = 1 and not (S_49 = 1) and not (S_9 = 1) or S_49 = 1 and S_38 = 1 and not (S_9 = 1) or S_49 = 1 and S_9 = 1 and not (S_38 = 1)) and not (S_20 = 1) or S_38 = 1 and S_20 = 1 and not (S_49 = 1) and not (S_21 = 1) or S_9 = 1 and not (S_49 = 1) and not (S_38 = 1) and not (S_20 = 1 or S_21 = 1) or S_49 = 1 and (S_38 = 1 and not (S_9 = 1) or S_9 = 1 and S_38 = 1 or not (S_9 = 1) and not (S_38 = 1)) and not (S_20 = 1 or S_21 = 1) or not (S_20 = 1 or S_49 = 1 or S_9 = 1 or S_21 = 1 or S_38 = 1); otherwise 0
   inputs: Ci [cytosol] (dual effect), PP1cc_2 [cytosol] (dual effect), PP1cc_3 [cytosol] (dual effect), Ci_sup [cytosol] (dual effect), PP1cc_1 [cytosol] (dual effect)
   PP1cc_1 and PP1cc_2 are positive regulators of PK_1 when specific combinations of each PP1cc are met. Ci and Ci_sup can activate PK_1 when specific conditions of PP1cc are met. Ci and Ci_sup are negative regulators of PK_1 and are dominant to The PP1cc's.
- KEV [cytosol]: level 1 if S_2 = 1 and S_35 = 1; otherwise 0
   inputs: Kv [cytosol] (activates), Cac_high [cytosol] (activates)
   Cac_high in conjunction with Kv activates KEV.
- phph [cytosol]: level 1 if S_26 = 1 or S_7 = 1; otherwise 0
   inputs: BL [extracellular] (activates), RL [extracellular] (activates)
   BL and RL activate phph.
- SO_2 [cytosol]: level 1 if S_16 = 1 and S_35 = 1 or S_17 = 1 and not (S_35 = 1); otherwise 0
   inputs: Kv [cytosol] (activates), sucrose [cytosol] (activates), HATPase_2 [cytosol] (activates)
   HATPase_1 activates SO_1 when Kv is active.
- SO_1 [cytosol]: level 1 if S_33 = 1 and S_35 = 1; otherwise 0
   inputs: HATPase_1 [cytosol] (activates), Kv [cytosol] (activates)
   HATPase_1 activates SO_1 when Kv is active.
- Kout [cytosol]: level 1 if S_43 = 1 and (S_20 = 1 and S_21 = 1 or not (S_24 = 1) or not (S_48 = 1) or not (S_32 = 1) or S_15 = 1); otherwise 0
   inputs: Ci [cytosol] (activates), PMV_pos  [cytosol] (activates), FFA [cytosol] (activates), Ci_sup [cytosol] (activates), ABA [extracellular] (activates), ROS [cytosol] (inhibits), NO [cytosol] (inhibits)
   PMV_pos activates Kout when one of the following conditions is met: ci and Ci_sup are active, ABA is active, ROS is inactive, NO is inactive, or FFA is inactive.
- NO [cytosol]: level 1 if S_28 = 1 and S_48 = 1; otherwise 0
   inputs: ROS [cytosol] (activates), phph [cytosol] (activates)
   phph in conjunction with ROS activates NO.
- HATPase_1 [cytosol]: level 1 if S_24 = 1 and (S_40 = 1 and S_25 = 1 and not (S_1 = 1) or S_1 = 1 and S_40 = 1 and not (S_25 = 1) or S_1 = 1 and S_40 = 1 and S_25 = 1 or S_1 = 1 and S_28 = 1 and S_25 = 1 and not (S_40 = 1) or S_40 = 1 and S_28 = 1 and not (S_25 = 1)) and not (S_2 = 1) or S_19 = 1 and (S_1 = 1 and S_28 = 1 and S_25 = 1 and not (S_24 = 1) and not (S_40 = 1) or S_1 = 1 and S_40 = 1 and not (S_24 = 1) and not (S_25 = 1) or S_40 = 1 and S_28 = 1 and not (S_1 = 1) and not (S_24 = 1) and not (S_25 = 1) or S_1 = 1 and S_40 = 1 and S_28 = 1 and S_25 = 1 and not (S_24 = 1) or S_40 = 1 and S_25 = 1 and not (S_24 = 1)) and not (S_2 = 1); otherwise 0
   inputs: PK_3 [cytosol] (dual effect), FFA [cytosol] (dual effect), Cac_high [cytosol] (inhibits), PLA2 [cytosol] (activates), PK_1 [cytosol] (dual effect), PK_2 [cytosol] (dual effect), phph [cytosol] (activates)
   FFA and PLA2 are positive regulators of HATPase_1. FFA and PLA2 activate HATPase_1 when certain conditions of PK_2, PK_3, PK_1, and phph are met. Cac_high inhibits HATPase_1 and is dominant to FFA and PLA2.
- Kv [cytosol]: level 1 if S_23 = 1; otherwise 0
   inputs: Kc [cytosol] (activates)
   Kc activates Kv.
- carbfix [cytosol]: level 1 if S_37 = 1 and S_28 = 1 or S_20 = 1 and S_28 = 1; otherwise 0
   inputs: Ci [cytosol] (activates), CO2 [extracellular] (activates), phph [cytosol] (activates)
   CO2 and Ci actvate carbfix when phph is active.
- PP1cc_1 [cytosol]: level 1 if S_7 = 1 or S_10 = 1; otherwise 0
   inputs: BL [extracellular] (activates), phot1_complex [cytosol] (activates)
   BL or photo1_complex activates PP1cc1.
- Cac [cytosol]: level 1 if S_46 = 1 and not (S_3 = 1) or S_18 = 1 and not (S_3 = 1) or S_15 = 1; otherwise 0
   inputs: CaR [cytosol] (activates), CaIc [cytosol] (activates), ABA [extracellular] (activates), CaATPase [cytosol] (inhibits)
   ABA activates Cac. CaATPase inhibits Cac and is dominant to CalC and CaR. Calc activates Cac. CaR activates Cac.
- PK_1 [cytosol]: level 1 if S_21 = 1 and (S_9 = 1 and S_38 = 1 and not (S_49 = 1) or S_49 = 1 and S_38 = 1 and not (S_9 = 1)) and not (S_20 = 1) or S_49 = 1 and S_9 = 1 and not (S_38 = 1) and not (S_20 = 1 or S_21 = 1) or S_38 = 1 and (not (S_49 = 1) or S_49 = 1 and not (S_9 = 1)) and not (S_20 = 1 or S_21 = 1) or S_20 = 1 and S_49 = 1 and S_38 = 1 and not (S_9 = 1) and not (S_21 = 1); otherwise 0
   inputs: Ci [cytosol] (dual effect), PP1cc_2 [cytosol] (dual effect), Ci_sup [cytosol] (dual effect), PP1cc_3 [cytosol] (dual effect), PP1cc_1 [cytosol] (dual effect)
   Ci and Ci_sup are negative regulators of PK_1 and are dominant to The PP1cc's. PP1cc_1 and PP1cc_2 are positive regulators of PK_1 when specific combinations of each PP1cc are met. Ci and Ci_sup can activate PK_1 when specific conditions of PP1cc are met.
- AnionCh [cytosol]: level 1 if S_20 = 1 and S_21 = 1 or S_2 = 1 and not (S_45 = 1) or S_15 = 1 and S_45 = 1 and (not (S_7 = 1) and not (S_10 = 1) or not (S_7 = 1) and not (S_10 = 1) and not (S_2 = 1)) or S_15 = 1 and (not (S_20 = 1) and not (S_45 = 1) and not (S_21 = 1) and not (S_2 = 1) or not (S_45 = 1) and (S_20 = 1 or S_21 = 1) or S_45 = 1 and not (S_7 = 1) and not (S_10 = 1)) and not (S_45 = 1 and (S_20 = 1 or S_10 = 1) and not (S_7 = 1) and not (S_2 = 1) or S_45 = 1) or S_20 = 1 and not (S_7 = 1) and not (S_10 = 1) and not (S_45 = 1) and not (S_21 = 1) and not (S_15 = 1) and not (S_2 = 1) or S_20 = 1 and not (S_7 = 1) and not (S_10 = 1) and not (S_21 = 1) and not (S_2 = 1) and S_45 = 1 and S_15 = 1 or S_45 = 1 and not (S_7 = 1) and not (S_10 = 1) and not (S_15 = 1) or S_21 = 1 and not (S_7 = 1) and not (S_10 = 1) and not (S_45 = 1) and not (S_15 = 1) and not (S_2 = 1) or not (S_20 = 1 or S_7 = 1 or S_10 = 1 or S_21 = 1 or S_45 = 1 or S_2 = 1 or S_15 = 1); otherwise 0
   inputs: Ci [cytosol] (dual effect), BL [extracellular] (inhibits), phot1_complex [cytosol] (dual effect), Ci_sup [cytosol] (dual effect), ABI1 [cytosol] (dual effect), Cac_high [cytosol] (dual effect), ABA [extracellular] (dual effect)
   Cac-high, Ci, Ci_sup, and ABA are positive regulators of AnionCh. ABI1 and BL is a negative regulator of AnionCh. In order to correctly simulate "OR NOT" relationships (ex, Ci AND Ci_sup OR NOT Cac_high) in Cell Collective, additional positive and negative relationships have been added. The original Boolean equation reads as follows: ((((Cac_high ∨ ABA) ∧ ¬ABI1) ∨ (Ci ∧ Ci_sup)) ∨ (¬(((Cac_high ∨ ABA) ∧ ¬ABI1) ∨ (Ci ∧ Ci_sup)) ∧ ¬(phot1_complex ∨ BL)))
- carbfix_high [cytosol]: level 1 if S_37 = 1 and S_11 = 1 or S_20 = 1 and S_11 = 1; otherwise 0
   inputs: Ci [cytosol] (activates), CO2 [extracellular] (activates), phph_high [cytosol] (activates)
   Ci and CO2 activate carbfix_high when phph_high is active.
- PMV_pos  [cytosol]: level 1 if S_43 = 1 and (S_27 = 1 and (S_6 = 1 or S_33 = 1 or S_16 = 1) or S_2 = 1 and (S_6 = 1 or S_33 = 1 or S_16 = 1) or not (S_27 = 1) and not (S_6 = 1) and not (S_33 = 1) and not (S_2 = 1) and not (S_16 = 1)) and not (S_44 = 1 or S_41 = 1) or S_2 = 1 and not (S_6 = 1) and not (S_33 = 1) and not (S_16 = 1) and not (S_44 = 1 or S_41 = 1) or S_41 = 1 and (S_43 = 1 and not (S_6 = 1) and not (S_33 = 1) and not (S_2 = 1) and not (S_16 = 1) and not (S_44 = 1) or S_27 = 1 and not (S_6 = 1) and not (S_33 = 1) and not (S_2 = 1) and not (S_16 = 1) or not (S_6 = 1) and not (S_33 = 1) and not (S_16 = 1) and S_2 = 1) or S_43 = 1 and (S_41 = 1 and S_2 = 1 and (S_6 = 1 or S_33 = 1 or S_16 = 1) or S_27 = 1 and S_41 = 1 and (S_6 = 1 or S_33 = 1 or S_16 = 1)) and not (S_44 = 1) or S_27 = 1 and not (S_6 = 1) and not (S_33 = 1) and not (S_16 = 1) and not (S_44 = 1 or S_41 = 1); otherwise 0
   inputs: HATPase_3 [cytosol] (dual effect), KEV [cytosol] (dual effect), HATPase_1 [cytosol] (dual effect), PMV_pos  [cytosol] (activates), AnionCh [cytosol] (dual effect), Cac_high [cytosol] (dual effect), HATPase_2 [cytosol] (dual effect), PMV_neg [cytosol] (inhibits)
   In order to correctly simulate "OR NOT" relationships (ex, PMV_neg or not PMV_pos) in Cell Collective, additional positive and negative relationships have been added. The original Boolean equation reads as follows:( not (HATPase_1 or HATPase_2 or HATPase_3) and (((AnionCh and PMV_neg) and (Cac_high or KEV)) or (not (AnionCh and PMV_neg) and not PMV_neg and PMV_pos) or (not (AnionCh and PMV_neg) and (not PMV_pos and not PMV_neg) and (Cac_high or KEV)))) or ((HATPase_1 or HATPase_2 or HATPase_3) and (not (AnionCh and PMV_neg)) and not PMV_neg and PMV_pos and (Cac_high or KEV)).
- PMV_neg [cytosol]: level 1 if S_44 = 1 and (S_43 = 1 and not (S_27 = 1) and not (S_6 = 1) and not (S_33 = 1) and not (S_41 = 1) and not (S_2 = 1) and not (S_16 = 1) or not (S_27 = 1) and not (S_6 = 1) and not (S_43 = 1) and not (S_33 = 1) and not (S_41 = 1) and not (S_2 = 1) and not (S_16 = 1) or not (S_2 = 1) and (S_6 = 1 or S_33 = 1 or S_16 = 1) or S_2 = 1 and (S_6 = 1 or S_33 = 1 or S_16 = 1)) and not (S_41 = 1) or S_33 = 1 and (S_41 = 1 and S_44 = 1 or not (S_43 = 1)) and not (S_2 = 1 or S_27 = 1) or S_16 = 1 and (not (S_43 = 1) or S_41 = 1 and S_44 = 1) and not (S_2 = 1 or S_27 = 1) or S_6 = 1 and (S_41 = 1 and S_44 = 1 or not (S_43 = 1)) and not (S_2 = 1 or S_27 = 1); otherwise 0
   inputs: KEV [cytosol] (inhibits), HATPase_3 [cytosol] (dual effect), PMV_pos  [cytosol] (dual effect), HATPase_1 [cytosol] (dual effect), AnionCh [cytosol] (dual effect), Cac_high [cytosol] (dual effect), HATPase_2 [cytosol] (dual effect), PMV_neg [cytosol] (activates)
   In order to correctly simulate "OR NOT" relationships (ex, PMV_neg or not PMV_pos) in Cell Collective, additional positive and negative relationships have been added. The original Boolean equation reads as follows: ((HATPase_1 or HATPase_2 or HATPase_3) and (((AnionCh and PMV_neg) and not (Cac_high or KEV)) or (not (AnionCh and PMV_neg) and ((PMV_neg) or ((not PMV_pos and not PMV_neg) and not (Cac_high or KEV)))))) or (not (HATPase_1 or HATPase_2 or HATPase_3) and (not (AnionCh and PMV_neg))and PMV_neg and not (Cac_high or KEV))
- ABI1 [cytosol]: level 1 if not (S_15 = 1); otherwise 0
   inputs: ABA [extracellular] (inhibits)
   ABA inhibits ABl1.
- CaIc [cytosol]: level 1 if S_48 = 1 or S_44 = 1; otherwise 0
   inputs: ROS [cytosol] (activates), PMV_neg [cytosol] (activates)
   ROS activates Calc. PMV-neg activates Calc.
- Kin [cytosol]: level 1 if S_15 = 1 and (not (S_20 = 1) or not (S_21 = 1)) and S_44 = 1 or S_24 = 1 and (not (S_20 = 1) or not (S_21 = 1)) and S_44 = 1 or S_44 = 1 and not (S_24 = 1) and not (S_21 = 1) and not (S_15 = 1) and not (S_2 = 1) or S_44 = 1 and S_21 = 1 and not (S_20 = 1) and not (S_24 = 1) and not (S_2 = 1) and not (S_15 = 1); otherwise 0
   inputs: Ci [cytosol] (dual effect), FFA [cytosol] (dual effect), Ci_sup [cytosol] (dual effect), ABA [extracellular] (dual effect), Cac_high [cytosol] (inhibits), PMV_neg [cytosol] (activates)
   FFA, ABA, PMV_neg activate Kin when certain conditions with Ci, Ci_sup, Cac_high, ABA, and PMV_neg are met. In order to correctly simulate "OR NOT" relationships (ex, FFA or not Cac_high) in Cell Collective, additional positive and negative relationships have been added. The original Boolean equation reads as follows: (FFA or not Cac_high or ABA) and (not (Ci and Ci_sup))and PMV_neg.
- ROS [cytosol]: level 1 if S_28 = 1 and S_8 = 1 and not (S_45 = 1); otherwise 0
   inputs: PLD [cytosol] (activates), ABI1 [cytosol] (inhibits), phph [cytosol] (activates)
   phph in conjunction with PDL, when ABl1 is inactive, activates ROS.
- PP1cc_2 [cytosol]: level 1 if S_8 = 1 and not (S_7 = 1) and not (S_10 = 1) and not (S_5 = 1) or S_7 = 1 and not (S_8 = 1) and not (S_5 = 1) or S_10 = 1 and not (S_8 = 1) and not (S_5 = 1) or not (S_8 = 1 or S_7 = 1 or S_10 = 1 or S_5 = 1); otherwise 0
   inputs: PLD [cytosol] (dual effect), BL [extracellular] (dual effect), phot1_complex [cytosol] (dual effect), PLD_high [cytosol] (inhibits)
   BL and photo1_complex activates PP1cc_2 when PLD is inactive. PLD_high inhibits PP1cc_2 and is dominant to BL, photo1_complex, and PLD. PLD_high activates PP1cc_2 when BL or photo1_complex are inactive. In order to correctly simulate "OR NOT" relationships (ex, Ci AND Ci_sup OR NOT Cac_high) in Cell Collective, additional positive and negative relationships have been added. The original Boolean equation reads as follows: ((phot1_complex or BL)and not PLD and not PLD_high) or (not (phot1_complex or BL)and not PLD_high).